MNXR165159: reaction in the MetaNetX namespace

Reaction: H(+) + amicoumacin A = NH4(+) + amicoumacin C
Mass and charge balanced.
Compounds:
- H(+) (MNXM1; mnx:PROTON), H, charge 1, SMILES [H+]
- amicoumacin A (MNXM747788; chebi:144858), C20H30N3O7, charge 1, SMILES CC(C)C[C@H](NC(=O)[C@@H](O)[C@@H](O)[C@@H]([NH3+])CC(N)=O)[C@@H]1CC2=C(C(=O)O1)C(O)=CC=C2
- NH4(+) (MNXM729302; chebi:28938), H4N, charge 1, SMILES [H][N+]([H])([H])[H]
- amicoumacin C (MNXM819564; metacycM:CPD-22564), C20H27N2O7, charge 1, SMILES CC(C)C[C@H](NC(=O)[C@@H](O)[C@H]1OC(=O)C[C@@H]1[NH3+])[C@@H]1CC2=C(C(=O)O1)C(O)=CC=C2

The same reaction in each source database:
- MetaCyc RXN-20943: amicoumacin A + H+ => amicoumacin C + ammonium
